STK25: innate immunity interactions
Curated in InnateDB. Organism: Homo sapiens.

- APP physically associates with STK25 (physical association). protein array, PMID 21832049